Subunit: SNTA1
Organism: Homo sapiens

Complexes listed under this subunit:
1. Kir4.1-alpha-1-syntrophin complex, cortical astrocytes: KCNJ10, SNTA1 [Compleat; PMID 15102837]